MNXR175123: xenobiotic-transporting ATPase

Reaction: H(+) [side 1] + ADP [side 1] + amikacin [side 2] + phosphate [side 1] = ATP [side 1] + amikacin [side 1] + H2O [side 1]
Mass and charge balanced. Transport between compartments.
Compounds:
- H(+) (MNXM1; mnx:PROTON), H, charge 1, SMILES [H+]
- ADP (MNXM40333; chebi:456216), C10H12N5O10P2, charge -3, SMILES NC1=NC=NC2=C1N=CN2[C@@H]1O[C@H](COP(=O)([O-])OP(=O)([O-])[O-])[C@@H](O)[C@H]1O
- amikacin (MNXM94423; chebi:84739), C22H47N5O13, charge 4, SMILES [NH3+]CC[C@H](O)C(=O)N[C@@H]1C[C@H]([NH3+])[C@@H](O[C@H]2O[C@H](C[NH3+])[C@@H](O)[C@H](O)[C@H]2O)[C@H](O)[C@H]1O[C@H]1O[C@H](CO)[C@@H](O)[C@H]([NH3+])[C@H]1O
- phosphate (MNXM9; chebi:43474), HO4P, charge -2, SMILES [H]OP(=O)([O-])[O-]
- ATP (MNXM3; chebi:30616), C10H12N5O13P3, charge -4, SMILES NC1=NC=NC2=C1N=CN2[C@@H]1O[C@H](COP(=O)([O-])OP(=O)([O-])OP(=O)([O-])[O-])[C@@H](O)[C@H]1O
- H2O (WATER; mnx:WATER), H2O, charge 0, SMILES [H]O[H]
EC numbers: 3.6.3.44 (Transferred entry: 7.6.2.2)

The same reaction in each source database:
- ModelSEED rxn18821 (xenobiotic-transporting ATPase; 3.6.3.44-RXN.ce.metaexp.CPD-14197_CPD-14197; ATP phosphohydrolase (steroid-exporting); ATP phosphohydrolase (xenobiotic-exporting); MDR protein; P-glycoprotein; PDR protein; multidrug-resistance protein; pleiotropic-drug-resistance protein; steroid-transporting ATPase): H2O [inside] + ATP [inside] + Amikacin [inside] = ADP [inside] + Phosphate [inside] + H+ [inside] + Amikacin [outside]
